Spred3 (MGI:MGI:2142186)
GO-CAM causal activity model. Organism: Mus musculus.

Annotated activities:
- Spred3 acts causally upstream of or within negative regulation of MAPK cascade [mutant phenotype: PMID 12646235]
- Spred3 has not stem cell factor receptor binding [direct assay: PMID 12646235]
Other statements:
- Spred3 (located in plasma membrane) [direct assay: PMID 12646235]